Caption: Schematic diagram of the generation of “Hongrou Huyou” (OCC) and the major carotenoid in the pulp of OCC and its donors. A) The generation of OCC. The scion “Changshan Huyou” (CCC) (upper) is grafted onto the stock “Owari” satsuma mandarin (OOO) (bottom). OCC is a graft chimera arising from the graft junction of stock and scion (middle). B) The major carotenoid in the pulp of OCC and its donors. OCC and its donors are located in the pathway side of the major carotenoid accumulating in the pulp of the deep‐colored fruit. OCC and OOO accumulate copious β‐cryptoxanthin in their pulp, but CCC only accumulates some lutein in its pulp
Paper: A Study on the Cell Layer Patterns of a Citrus Periclinal Chimera Reveals β‐Cryptoxanthin Regulation in Citrus Fruits. Chi Zhang, et al. Adv Sci (Weinh). 2025 Nov;12(41). PMC12591197, F1
Pathway figure: Generation of “Hongrou Huyou” (OCC) and the major carotenoid in the pulp of OCC and its donors
